Genes Associated with Outcomes in the Context of Two Fatty Acid Metabolism Pathways
Common Variation in Fatty Acid Genes and Resuscitation from Sudden Cardiac Arrest. Catherine O. Johnson, et al. Circ Cardiovasc Genet. ;5(4):422-429. PMC3422654, F1

Genes Associated with Outcomes in the Context of Two Fatty Acid Metabolism Pathways. a) Influx of Fatty Acids and Regulation of beta-Oxidation: SLC27A6 – transports fatty acids into cells; ACSL1, ACSL3 – converts long-chain fatty acids into fatty acyl-CoA esters, capturing them in the cell; MLYCD – catalyzes the breakdown of malonyl-CoA, a key regulator of fatty acid beta-oxidation that inhibits the transport of fatty acyl CoAs into mitochondria. b) Acylation/Reacylation Pathway (Lands’ Cycle): AGPAT3 – reacylates the sn1 position of lysophospholipids

Candidate Homo sapiens genes, from OCR of the figure and alias matching: SLC27A6, ACSL3, ACSL1, MLYCD, AGPAT3
Candidate Mus musculus genes, from OCR of the figure and alias matching: Slc27a6, Acsl3, Acsl1, Mlycd, Agpat3
